# (Gal)2 (GlcNAc)8 (Man)3
KEGG glycan G03925

Properties
  Mass: 2454.3
  Composition: (Gal)2 (GlcNAc)8 (Man)3

Cross-references
  CCSD
  GlyTouCan: G08080ND
  JCGGDB: JCGG-STR010563
